Optochin hydrochloride
KEGG drug D02433
Also called: Ethylhydrocupreine hydrochloride

Properties:
- Formula: C21H28N2O2. HCl
- Exact mass: 376.1918
- Mol weight: 376.92

Efficacy:
- Antibacterial

Cross-references:
- CAS: 3413-58-9
- PubChem: 7849491
- LigandBox: D02433
- J-GLOBAL: J220.162C
